Pyruvate Metabolism in Homo sapiens
Subsystem of iAB_RBC_283, a genome-scale metabolic model of Homo sapiens. It holds 4 reactions and 3 genes.

1. Malic enzyme (NADP), EC 1.1.1.40
   L-Malate + NADP+ → CO2 + NADPH + Pyruvate  (cytosol)
   Genes: ME1

2. Methylglyoxal synthase, EC 4.2.3.3
   Dihydroxyacetone phosphate → Methylglyoxal + Phosphate  (cytosol)

3. Lactoylglutathione lyase, EC 4.4.1.5
   Reduced glutathione + Methylglyoxal → (R)-S-Lactoylglutathione  (cytosol)
   Genes: GLO1

4. Hydroxyacylglutathione hydrolase, EC 3.1.2.6
   H2O + (R)-S-Lactoylglutathione → Reduced glutathione + H+ + D-Lactate  (cytosol)
   Genes: HAGH